Organism: Escherichia coli K-12 MG1655
Source: EcoCyc 27.1

Reactions in order:
1. glycine + a tetrahydrofolate-glutamate + NAD+ => a 5,10-methylene-tetrahydrofolate + ammonium + CO2 + NADH (EC 1.4.1.27)
   enzyme: gcv system, encoded by gcvT (b2905) + gcvH (b2904) + gcvP (b2903) + lpd (b0116); cofactors: (R)-lipoate; Km a 5,10-methylene-tetrahydrofolate 67.7 µM, a 5,10-methylene-tetrahydrofolate 88.1 µM; kcat a 5,10-methylene-tetrahydrofolate 14.4 /s, a 5,10-methylene-tetrahydrofolate 18.4 /s; evidence: experimental, PMID 2211531. Note: This reaction represents the net reaction catalyzed by the glycine cleavage system enzyme complex.
2. glycine + a 5,10-methylene-tetrahydrofolate + H2O <=> L-serine + a tetrahydrofolate-glutamate (EC 2.1.2.1)
   enzyme: 5,10-methylenetetrahydrofolate:glycine hydroxymethyltransferase, encoded by glyA (b2551); cofactors: pyridoxal 5'-phosphate; inhibited by chloride (competitive), D-alanine, methylmethanethiosulfonate, 5,5'-dithio-bis-2-nitrobenzoate; Km glycine 250 µM, a tetrahydrofolate-glutamate 7.3 µM, L-serine 140 µM; kcat L-serine 11.4 /s; evidence: experimental, PMID 14276110, 4550600, 3891721, 3512553, 1731867, 1517215, 8226831, 7925461, 9523719, 10858298, 17341210, 19019081, 19883126. Note: Partial purification and characterization of glycine hydroxymethyltransferase reported in [PMID 4550600] used E. coli 113-3 (ATCC 11105), an E. coli W auxotroph.  The Kd for glycine is 850 µM [PMID 3891721]. The Kd for PLP is 5 nM [PMID 19883126].
3. L-serine => pyruvate + ammonium (EC 4.3.1.17)
   enzyme: serine deaminase, encoded by tdcG (b4471); cofactors: [4Fe-4S] iron-sulfur cluster; Km L-serine 4800 µM; kcat L-serine 544 /s; evidence: experimental, PMID 15498577
   enzyme: L-serine deaminase, encoded by sdaB (b2797); cofactors: [4Fe-4S] iron-sulfur cluster; evidence: experimental, PMID 2013569
   enzyme: L-serine deaminase, encoded by sdaA (b1814); cofactors: [4Fe-4S] iron-sulfur cluster; inhibited by D-serine, o-phenanthroline, Zn2+, ethanolamine, L-cysteine, Cu2+; Km L-serine 2670 µM; kcat L-serine 436 /s; evidence: experimental, PMID 15155761. Note: D-serine inhibits with a Ki of 1.41 mM, and L-cysteine inhibits with a Ki of 0.9 mM [PMID 15155761].
   enzyme: serine deaminase, encoded by tdcB (b3117); cofactors: pyridoxal 5'-phosphate; activated by AMP (allosteric); Km L-serine 5000 µM; evidence: experimental, PMID 4889010. Note: In the absence of the activator AMP, the reported Km for L-serine rises to 41 mM [PMID 4889010].  Using partially purified protein, a Km for L-serine of 4.0 mM has been reported [PMID 14285512].

Genes (9): gcvT, gcvH, gcvP, lpd, glyA, tdcG, sdaB, sdaA, tdcB

This is the pathway glycine degradation

Identifier: PWY0-1608
Pathway class: Glycine Degradation
Evidence: experimental
References: PMID 764875

Summary:
Escherichia coli is able to grow with glycine as the sole nitrogen source [PMID 4257200]. As Escherichia coli lacks a glycine transaminase, glycine needs to be converted to L-serine. This is achieved by the combined activities of EC 1.4.1.27 (GCV), cleaving one glycine molecule to ammonium, CO2, and 5,10-methylene-tetrahydrofolate, and EC 2.1.2.1, which subsequently condenses the latter with a second glycine molecule to form L-serine. This pathway has been shown to be used by E. coli when utilizing glycine as the sole source of nitrogen [PMID 764875].

Once formed, L-serine can liberate ammonium via EC 4.3.1.17 [PMID 764875], or it can serve as an amine group donor via the activity of aminotransferases [PMID 35876664].

The pathway is common, seen in many organisms. It is used as the main carbon pathway by several microorganisms, including Parvimonas micra growing with glycine [PMID 14456783], and various methylotrophic bacteria growing on one-carbon compounds [PMID 13651189, 4929654]. It is also a part of the photorespiration pathway found in higher plants (see photorespiration).
